microRNA: hsa-miR-654-5p
Species: Homo sapiens
Database: miRTarBase
Content: experimentally tested microRNA to target interactions; genes are those of the organism named

Repressed targets with strong evidence (4):
- MIF (macrophage migration inhibitory factor): Luciferase reporter assay, Western blotting, qRT-PCR, ELISA; PMID 31608058
- RNF8 (ring finger protein 8): Luciferase reporter assay, Western blotting, qRT-PCR (site CCUCCCACCU//ACTACATTCCAGATGCCCACCTCA); PMID 35742854
- BMP2 (bone morphogenetic protein 2): Luciferase reporter assay, Western blotting, Microarray, qRT-PCR; PMID 32898999
- EPSTI1 (epithelial stromal interaction 1): Luciferase reporter assay, qRT-PCR, Western blot; PMID 27186421

Weak evidence from HITS-CLIP, PMID 19536157 (4):
CRTC1 FEM1A HLA-B MFRP

Weak evidence from HITS-CLIP, PMID 23313552 (10):
- CCNB1 (cyclin B1)
- CEP104 (centrosomal protein 104)
- COX18 (cytochrome c oxidase assembly factor COX18)
- MAPKAPK5 (MAPK activated protein kinase 5)
- METTL21A (methyltransferase 21A, HSPA lysine)
- OTUD5 (OTU deubiquitinase 5)
- SCNM1 (sodium channel modifier 1)
- TERF2 (telomeric repeat binding factor 2)
- TMPRSS12 (transmembrane serine protease 12)
- ZNF652 (zinc finger protein 652)

Weak evidence from HITS-CLIP, PMID 23824327 (19):
ANKFY1, ARSK, CHMP1B, CRCP, DSEL, ENTPD5, HAUS5, MIOX, MRPS16, PPTC7, RRP36, SLC38A7, SP110, TMEM239, TNFAIP8, WDR75, YIPF4, YWHAZ, ZNF726

Weak evidence from HITS-CLIP, PMID 24906430 (2):
- UBLCP1 (ubiquitin like domain containing CTD phosphatase 1)
- TRIOBP (TRIO and F-actin binding protein)

Weak evidence from HITS-CLIP, PMID 27418678 (4):
- GLI2 (GLI family zinc finger 2)
- FXYD6 (FXYD domain containing ion transport regulator 6)
- NRIP3 (nuclear receptor interacting protein 3)
- ZNF460 (zinc finger protein 460)

Weak evidence from PAR-CLIP, PMID 20371350 (2):
- GPR173 (G protein-coupled receptor 173)
- CNNM4 (cyclin and CBS domain divalent metal cation transport mediator 4)

Weak evidence from PAR-CLIP, PMID 21572407 (2):
- TNRC18P2 (trinucleotide repeat containing 18 pseudogene 2)
- ADM (adrenomedullin)

Weak evidence from PAR-CLIP, PMID 22012620 (1):
CCSAP

Weak evidence from PAR-CLIP, PMID 23446348 (11):
ORAI2, VPS8, GDI1, SETBP1, SGPL1, NFIB, TMED4, ZBTB47, LSG1, ZFAND4, SLIT1

Weak evidence from PAR-CLIP, PMID 23592263 (41):
ABCC6, ACADL, AGO2, APH1A, ASB16, BBC3, BRPF1, CHST12, CYP4A11, CYP4A22, EFNA1, FOXRED2, FXYD1, HAPSTR1, HCFC1, LCLAT1, LY6E, MEF2D, MEX3A, MRPL12, NFIC, PHF19, PLEKHA3, RICTOR, RNF121,
SF3B3, SH3PXD2A, SIX5, SLC9A3, SNRPD3, SOX12, SPART, TIMCC, TRIM44, TSPAN3, ZBTB7A, ZC3H12B, ZER1, ZNF561, ZNF584, ZNF8

Weak evidence from PAR-CLIP, PMID 24398324 (5):
ZBTB22, GIGYF1, HOXC6, CREB3L2, RFWD3

Weak evidence from PAR-CLIP, PMID 26701625 (48):
- RBCK1 (RANBP2-type and C3HC4-type zinc finger containing 1)
- CD276 (CD276 molecule)
- SETD1B (SET domain containing 1B, histone lysine methyltransferase)
- ARL8A (ARF like GTPase 8A)
- KLF13 (KLF transcription factor 13)
- DIAPH1 (diaphanous related formin 1)
- CDR2L (cerebellar degeneration related protein 2 like)
- GINS3 (GINS complex subunit 3)
- S100A16 (S100 calcium binding protein A16)
- MIDEAS (mitotic deacetylase associated SANT domain protein)
- DDX11 (DEAD/H-box helicase 11)
- CSK (C-terminal Src kinase)
- ELL (elongation factor for RNA polymerase II)
- CASKIN2 (CASK interacting protein 2)
- TMEM54 (transmembrane protein 54)
- RNF40 (ring finger protein 40)
- SPRY4 (sprouty RTK signaling antagonist 4)
- CALM3 (calmodulin 3)
- ZNF764 (zinc finger protein 764)
- WDR82 (WD repeat domain 82)
- NACC1 (nucleus accumbens associated 1)
- MAP2K3 (mitogen-activated protein kinase kinase 3)
- ANKRD52 (ankyrin repeat domain 52)
- G6PD (glucose-6-phosphate dehydrogenase)
- SCAMP4 (secretory carrier membrane protein 4)
- HRAS (HRas proto-oncogene, GTPase)
- PEA15 (proliferation and apoptosis adaptor protein 15)
- POLR2E (RNA polymerase II, I and III subunit E)
- TRAF7 (TNF receptor associated factor 7)
- TULP3 (TUB like protein 3)
- FGF19 (fibroblast growth factor 19)
- AP2M1 (adaptor related protein complex 2 subunit mu 1)
- C22orf39 (chromosome 22 open reading frame 39)
- RNF185 (ring finger protein 185)
- RHOA (ras homolog family member A)
- NFIX (nuclear factor I X)
- RTL10 (retrotransposon Gag like 10)
- WASF2 (WASP family member 2)
- SECISBP2L (SECIS binding protein 2 like)
- ACACA (acetyl-CoA carboxylase alpha)
- MAFK (MAF bZIP transcription factor K)
- SLC7A1 (solute carrier family 7 member 1)
- ZNF251 (zinc finger protein 251)
- TCF3 (transcription factor 3)
- FZR1 (fizzy and cell division cycle 20 related 1)
- KMT2A (lysine methyltransferase 2A)
- NUDT3 (nudix hydrolase 3)
- ITM2C (integral membrane protein 2C)

Weak evidence from PAR-CLIP, PMID 27292025 (9):
- IMP4 (IMP U3 small nucleolar ribonucleoprotein 4)
- MDK (midkine)
- FUT1 (fucosyltransferase 1 (H blood group))
- RPL14 (ribosomal protein L14)
- CLASP1 (cytoplasmic linker associated protein 1)
- ZNF329 (zinc finger protein 329)
- MDM2 (MDM2 proto-oncogene)
- ATL2 (atlastin GTPase 2)
- FAM151B (family with sequence similarity 151 member B)
